An enzyme

Reaction
  Cleavage of Pro!Thr bond in the hinge region of the heavy chain of human IgA

The enzyme described above: IgA-specific metalloendopeptidase
EC 3.4.24.13
Class: Hydrolases > Acting on peptide bonds (peptidases) > Metalloendopeptidases
Also called: immunoglobulin A1 proteinase; IgA protease; IgA1-specific proteinase; IgA1 protease; IgA1 proteinase

Comment
  A 190 kDa enzyme found in several pathogenic species of Streptococcus such as sanguis and pneumoniae. Type example of peptidase family M26. There is also an IgA-specific prolyl endopeptidase of the serine-type (see EC 3.4.21.72, IgA-specific serine endopeptidase)

Orthologs
  IgA-specific metalloendopeptidase (iga, K01390)

History
  EC 3.4.24.13 created 1984

References
  Kornfeld SJ and Plaut AG. Secretory immunity and the bacterial IgA proteases. Rev Infect Dis 3:521-34 (1981) PMID:6792682
  Gilbert JV et al. Analysis of the immunoglobulin A protease gene of Streptococcus sanguis. Infect Immun 59:7-17 (1991) PMID:1987065
  Gilbert JV et al. Cloning of the gene encoding streptococcal immunoglobulin A protease and its expression in Escherichia coli. Infect Immun 56:1961-6 (1988) PMID:3294181
